MNXR194578: reaction in the MetaNetX namespace

Reaction: H2O2 (MNXM732620) + asc-DeltaC9-CoA (MNXM745894) = O2 (MNXM735438) + asc-C9-CoA (MNXM745864)
Mass and charge balanced.
Compounds:
- H2O2 (MNXM732620; chebi:16240), H2O2, charge 0, SMILES [H]OO[H]
- asc-DeltaC9-CoA (MNXM745894; chebi:139706), C36H56N7O21P3S, charge -4, SMILES C[C@H](CCCC/C=C/C(=O)SCCNC(=O)CCNC(=O)[C@H](O)C(C)(C)COP(=O)([O-])OP(=O)([O-])OC[C@H]1O[C@@H](N2C=NC3=C2N=CN=C3N)[C@H](O)[C@@H]1OP(=O)([O-])[O-])O[C@@H]1O[C@@H](C)[C@H](O)C[C@H]1O
- O2 (MNXM735438; chebi:15379), O2, charge 0, SMILES O=O
- asc-C9-CoA (MNXM745864; chebi:139617), C36H58N7O21P3S, charge -4, SMILES C[C@H](CCCCCCC(=O)SCCNC(=O)CCNC(=O)[C@H](O)C(C)(C)COP(=O)([O-])OP(=O)([O-])OC[C@H]1O[C@@H](N2C=NC3=C2N=CN=C3N)[C@H](O)[C@@H]1OP(=O)([O-])[O-])O[C@@H]1O[C@@H](C)[C@H](O)C[C@H]1O

The same reaction in each source database:
- Rhea 66224: asc-C9-CoA + O2 = asc-DeltaC9-CoA + H2O2
